EC 3.5.4.44: ectoine hydrolase (BRENDA)
Reaction: ectoine + H2O = N2-acetyl-L-2,4-diaminobutanoate
Class: Hydrolases > Acting on carbon-nitrogen bonds, other than peptide bonds > In cyclic amidines
Synonyms: doeA, Helo_3665
MetaCyc pathways: ectoine degradation

Schwibbert, K.; Marin-Sanguino, A.; Bagyan, I.; Heidrich, G.; Lentzen, G.; Seitz, H.; Rampp, M.; Schuster, S.C.; Klenk, H.P.; Pfeiffer, F.; Oesterhelt, D.; Kunte, H.J. A blueprint of ectoine metabolism from the genome of the industrial producer Halomonas elongata DSM 2581 T (2011), Environ. Microbiol., 13, 1973-1994.
Organisms: Halomonas elongata, Halomonas elongata DSM 2581
Protein: doeA (E1V7W1) [Halomonas elongata, Halomonas elongata DSM 2581]
Substrates and products: ectoine + H2O -> N2-acetyl-L-2,4-diaminobutanoate [Halomonas elongata, Halomonas elongata DSM 2581]
Function: physiological function (the degradation of ectoine proceeds via hydrolysis of ectoine by DoeA to Nalpha-acetyl-L-2,4-diaminobutanoate, followed by deacetylation to diaminobutanoate by DoeB and a transaminase reaction by DoeD leading to aspartate-semialdehyde. Deletion of doeA results in a mutant that cannot utilize ectoine as carbon and nitrogen source) [Halomonas elongata]
Subunits: x * 44900, calculated [Halomonas elongata]
Molecular weight: 44900 Da [Halomonas elongata]
pI: 5 (calculated) [Halomonas elongata]
Cloning: expression in Escherichia coli [Halomonas elongata]
Names used: doeA [Halomonas elongata]; Helo_3665 [Halomonas elongata]